Automatic matches of the figure's words to Homo sapiens gene names (unchecked): PI3, TBP, FBP1

Caption: A model for the regulation of transcriptional induction of ICL1 and FBP1 by the PIPTC. A schematic model for the PIPTC-mediated regulation of chromatin architecture at the ICL1/FBP1 promoter is presented. ICL1 and FBP1 contain a positive (CSRE) and a negative (URE) transcriptional regulatory element at their promoters. The CSRE binds to Cat8 or Sip4 transcriptional activators. The URE binds to the Mig1/2 transcriptional repressor. FBP1 and ICL1 belong to TATA box-containing genes that have the +1 nucleosome positioned at the TSS and depend on SAGA rather than transcription factor IID to establish the PIC. In glucose-rich medium, glycolysis is actively functional (ON) (left). Gluconeogenesis is inactive (OFF), and transcription of ICL1 and FBP1 is repressed by the Mig1/2-Cyc8-Tup1 complex. Transcription of CAT8 and SIP4 is repressed in glucose-rich medium, and therefore transcriptional activation function from the CSRE at the ICL1/FBP1 promoter is tenuous. In non-glucose carbon medium, in which glycolysis is no longer functional (OFF), gluconeogenesis is activated (ON) (right). The Cyc8-Tup1 corepressor is converted to the Cti6-Cyc8-Tup1 coactivator by the PIPTC at the late endosomal/vacuolar membrane. The PIPTC appears to play a critical role in remodulating the chromatin architecture at the ICL1 and FBP1 promoters to a promoter structure more accessible to the Cat8 and Sip4 activators. The Cti6-Cyc8-Tup1 coactivator and the Cat8/Sip4 activators recruit the SAGA coactivator complex to the ICL1 and FBP1 promoters, presumably through the interaction between Tra1 of the SAGA complex and Cti6 or Cat8/Sip4 proteins. Inferring from the characterized features at the GAL1 promoter, we predict that SAGA may recruit the Swi/Snf nucleosome remodeler that evicts the +1 nucleosome positioning at the TSS and opens the promoter to establish the PIC. Both the PIPTC and the Cat8/Sip4-dependent activation pathway play critical roles in robustly establishing the activated state (right) from the repressed state (left) of chromatin architecture at the ICL1 and FBP1 promoters. PI(3)P, phosphatidylinositol 3-phosphate.
Paper: The Phosphatidylinositol 3,5-Bisphosphate (PI(3,5)P2)-dependent Tup1 Conversion (PIPTC) Regulates Metabolic Reprogramming from Glycolysis to Gluconeogenesis. Bong-Kwan Han, et al. J Biol Chem. 2013 Jul 12;288(28):20633-20645. PMC3711327, FIGURE 7
Pathway figure: A model for the regulation of transcriptional induction of ICL1 and FBP1 by the PIPTC
